RHEA:61276: L-ornithine + O2 + H2O = 5-amino-2-oxopentanoate + H2O2 + NH4(+)

Left side:
- L-ornithine [L-ornithinium(1+)]: CHEBI:46911; formula C5H13N2O2, charge 1; SMILES [NH3+]CCC[C@H]([NH3+])C(=O)[O-]
- O2 [dioxygen]: CHEBI:15379; formula O2, charge 0; SMILES O=O
- H2O [water]: CHEBI:15377; formula H2O, charge 0; SMILES O
Right side:
- 5-amino-2-oxopentanoate [5-amino-2-oxopentanoic acid zwitterion]: CHEBI:58802; formula C5H9NO3, charge 0; SMILES [NH3+]CCCC(=O)C(=O)[O-]
- H2O2 [hydrogen peroxide]: CHEBI:16240; formula H2O2, charge 0; SMILES OO
- NH4(+) [ammonium]: CHEBI:28938; formula H4N, charge 1; SMILES [NH4+]
Reaction SMILES (left to right): [NH3+]CCC[C@H]([NH3+])C(=O)[O-].O=O.[H]O[H]>>[NH3+]CCCC(=O)C(=O)[O-].[H]OO[H].[H][N+]([H])([H])[H]
Status: approved, chemically balanced.
Gene Ontology function: GO:0001716 L-amino-acid oxidase activity
Specific form of: an L-alpha-amino acid + O2 + H2O = a 2-oxocarboxylate + H2O2 + NH4(+) (RHEA:13781)

Enzymes curated in Swiss-Prot (1 proteins, 1 organisms):
- Pseudomonas sp. (strain AIU 813): laao, L-amino acid oxidase/monooxygenase (W6JQJ6; experimental; PMID:22704811, PMID:24693490, PMID:29511608)

Literature: PMID:8080286
